Organism: Burkholderia mallei (strain NCTC 10229)

Sub-pathway: L-alanine and anthranilate from L-kynurenine
Step 1 of 1: Kynureninase, gene kynU (BMA10229_A2486), UniProt A2S925, EC 3.7.1.3
  L-kynurenine + H2O = anthranilate + L-alanine + H(+) [RHEA:16813]
  3-hydroxy-L-kynurenine + H2O = 3-hydroxyanthranilate + L-alanine + H(+) [RHEA:25143]
  Cofactors: pyridoxal 5'-phosphate
  Function: Catalyzes the cleavage of L-kynurenine (L-Kyn) and L-3-hydroxykynurenine (L-3OHKyn) into anthranilic acid (AA) and 3-hydroxyanthranilic acid (3-OHAA), respectively.
  Evidence for the pathway: by sequence model

Pathway: L-kynurenine degradation (amino-acid degradation) in Burkholderia mallei (strain NCTC 10229).
